# SP7 (Sp7 transcription factor)

Organism: Homo sapiens
Source: HTRIdb
Content: experimentally verified transcription factor binding to human genes, grouped by technique and paper

Chromatin Immunoprecipitation, PMID 19429913 (1):
- COL1A1 (collagen type I alpha 1 chain)
